Pathway figure: Schematic examples illustrate that 13C-analysis can be utilized to determine the contributions of various biosynthetic pathways towards final product yield
Paper: Elucidation of intrinsic biosynthesis yields using 13C-based metabolism analysis. Arul M Varman, et al. Microb Cell Fact. 2014;13:42-42. PMC3994946, F3

Caption: Schematic examples illustrate that 13C-analysis can be utilized to determine the contributions of various biosynthetic pathways towards final product yield. (A) 13C analysis to study the carbon assimilation during syngas fermentation (13CO2, 12CO and H2). Analysis of metabolite labeling patterns can determine CO2 and CO utilization for pyruvate production. The isotopomer data of pyruvate was used as a demonstration of 13C applications for product yield calculations. (B) Threonine and citramalate pathway for the synthesis of 1-butanol. The carbon rearrangement network shows the labeling of 1-butanol from the two biosynthesis pathways, when fed with 1-13C pyruvate and 13C bicarbonate.
